arachidonate biosynthesis II (bacteria) (MetaCyc pathway; reactions matched in BKMS-react)

1. acetyl-CoA + malonyl-CoA + NADPH + H+ = arachidonate + CO2 + coenzyme A + H2O + NADP+
   enzyme:  (EC 2.3.1)
   note: This is a hypothetical reaction. No information about the exact order of events leading to the biosynthesis of |FRAME: ARACHIDONIC_ACID| by the polyketide synthase complex is available at this time |CITS: [25263707]|.; natural substrates
   ids: MetaCyc RXN-16016
Gene names in square brackets are Swiss-Prot proteins with that EC number.